Organism: Mus musculus

Ligands in cell-cell communication lists:
1. Itgal+Itgb2: listed by Baccin 2020; membrane ligand; curators' verdict: correct; PMID 25720421
2. Itgam+Itgb2: listed by Baccin 2020; membrane ligand; curators' verdict: correct; PMID 16988024

Receptor: Icam1|Icam2|Icam4